Data on one enzyme class from the literature (BRENDA) (part 2 of 5)

Inhibitors (-) (continued):
- 2-fluoro-N-[(1R)-1-naphth-1-ylethyl]benzamide; Severe acute respiratory syndrome coronavirus 2 [Welker 2021]
- 2-iodo-N-[(1R)-1-naphth-1-ylethyl]benzamide; Severe acute respiratory syndrome coronavirus 2 [Welker 2021]
- 2-methyl-4-[(methylsulfonyl)amino]-N-[(1R)-1-naphth-1-ylethyl]benzamide; Severe acute respiratory syndrome coronavirus 2 [Welker 2021]
- 2-methyl-5-(methylsulfamoyl)-N-[(1R)-1-naphth-1-ylethyl]benzamide; Severe acute respiratory syndrome coronavirus 2 [Welker 2021]
- 2-methyl-5-[(methylamino)methyl]-N-[(1R)-1-(naphthalen-1-yl)ethyl]benzamide (EC50 value for inhibitoion of SARS-CoV replication in a cell-based assay is 0.0052 microM); severe acute respiratory syndrome coronavirus [Ghosh 2009]
- 2-methyl-N-[(1R)-1-(naphthalen-1-yl)ethyl]-5-[[1-(trifluoromethyl)piperidin-4-yl]amino]benzamide (compound can bind stably to the active site of PLpro, docking score -11.52 kcal/mol); Severe acute respiratory syndrome coronavirus 2 [Tian 2022]
- 2-methyl-N-[(1R)-1-(naphthalen-1-yl)ethyl]-5-nitrobenzamide; severe acute respiratory syndrome coronavirus [Ratia 2008]
- 2-methyl-N-[(1R)-1-(naphthalen-1-yl)ethyl]benzamide; severe acute respiratory syndrome coronavirus [Ghosh 2009, Ratia 2008]
- 2-methyl-N-[(1R)-1-(naphthalen-2-yl)ethyl]benzamide; severe acute respiratory syndrome coronavirus [Ratia 2008]
- 2-methyl-N-[(1R)-naphth-1-ylethyl]benzamide; Severe acute respiratory syndrome coronavirus 2 [Welker 2021]
- 2-methyl-N-[1-(2-naphthyl)ethyl]-benzamide; Severe acute respiratory syndrome coronavirus 2 [Freitas 2020]
- 2-phenylbenzo[f][1,3]benzoxazole-4,9-dione (i.e. SJB2-043); Severe acute respiratory syndrome coronavirus 2 [Cho 2021]
- 2-phenylnaphtho[2,3-d][1,3]oxazole-4,9-dione (i.e. SJB2-043, cytotoxic); Severe acute respiratory syndrome coronavirus 2 [Ma 2022]
- 3-amino-N-(naphthalene-1-yl)-5-(trifluoromethyl)benzamide; Severe acute respiratory syndrome coronavirus 2 [Osipiuk 2021]
- 3-methoxy-N-[(1R)-1-(naphthalen-2-yl)ethyl]benzamide; severe acute respiratory syndrome coronavirus [Ghosh 2009]
- 3-methyl-N-[(1R)-1-(naphthalen-2-yl)ethyl]benzamide; severe acute respiratory syndrome coronavirus [Ghosh 2009]
- 3-methyl-N-[(1R)-1-naphth-1-ylethyl]thiophene-2-carboxamide; Severe acute respiratory syndrome coronavirus 2 [Welker 2021]
- 4'-O-methylochnaflavone (interacts with residues Lys157, Leu162, Arg166, Glu167, binding energy -105.2 kcal/mol); Severe acute respiratory syndrome coronavirus 2 [Li 2021]
- 4,5,6,7-tetrachloro-1H-indene-1,3(2H)-dione; Severe acute respiratory syndrome coronavirus 2 [Cho 2021]
- 4,9-dimethoxy-7H-furo[3,2-g][1]benzopyran-7-one (deubiquitination activity, 0.2 mM, 80% inhibition); Severe acute respiratory syndrome-related coronavirus [Park 2016]
- 4-methoxy-7H-furo[3,2-g][1]benzopyran-7-one (deubiquitination activity, 0.2 mM, 30% inhibition); Severe acute respiratory syndrome-related coronavirus [Park 2016]
- 4-methyl-N-[(1R)-1-(naphthalen-2-yl)ethyl]benzamide; severe acute respiratory syndrome coronavirus [Ghosh 2009]
- 4-methyl-N-[3-[([1-[(1R)-1-(naphthalen-1-yl)ethyl]piperidine-4-carbonyl]amino)methyl]phenyl]piperazine-1-carboxamide; Severe acute respiratory syndrome coronavirus 2 [Shan 2021]
- 5-(((4-nitrophenoxy)carbonyl)amino)-2-methyl-N-[(1R)-1-naphthalen-1-ylethyl]benzamide; Severe acute respiratory syndrome coronavirus 2 [Osipiuk 2021]
- 5-(acetylamino)-2-methyl-N-[(1R)-1-(1-naphthanlenyl)ethyl]-benzamide; Severe acute respiratory syndrome coronavirus 2 [Freitas 2020]
- 5-(aminomethyl)-2-methyl-N-[(1R)-1-(naphthalen-1-yl)ethyl]benzamide (EC50 value for inhibitoion of SARS-CoV replication in a cell-based assay is 0.006 microM); severe acute respiratory syndrome coronavirus [Ghosh 2009]
- 5-(butylcarbamoylamino)-2-methyl-N-[(1R)-1-naphthalen-1-ylethyl]benzamide; Severe acute respiratory syndrome coronavirus 2 [Osipiuk 2021]
- 5-acetamido-2-methyl-N-[(1R)-1-(naphthalen-1-yl)ethyl]benzamide; severe acute respiratory syndrome coronavirus [Ratia 2008]
- 5-acetamido-2-methyl-N-[(1R)-1-(naphthalen-1-yl)ethyl]benzamide (EC50 value for inhibition of SARS-CoV replication in a cell-based assay is 0.0145 microM); severe acute respiratory syndrome coronavirus [Ghosh 2009]
- 5-acrylamide-2-methyl-N-[(1R)-1-naphthalen-1-ylethyl]benzamide; Severe acute respiratory syndrome coronavirus 2 [Osipiuk 2021]
- 5-amino-2-(methoxymethyl)-N-[(1R)-1-(naphthalen-1-yl)ethyl]benzamide; severe acute respiratory syndrome coronavirus [Ghosh 2009]
- 5-amino-2-methyl-N-[(1R)-1-(naphthalen-1-yl)ethyl]benzamide (EC50 value for inhibitoion of SARS-CoV replication in a cell-based assay is 0.0131 microM); severe acute respiratory syndrome coronavirus [Ghosh 2009]
- 5-amino-2-methyl-N-[(1R)-1-(naphthalen-1-yl)ethyl]benzamide (binding free enrgy -20.32 kcal/mol. The p-toluidine part occupies the first pocket of PLP forming one H-bond with Leu163. The same moiety is engaged in two hydrophobic interactions with the amino acids Asp165 and Tyr269. The amide linker forms two H-bonds with the amino acids Asp165 and Gln270. The naphthalene moiety is buried in the second pocket making five hydrophobic interactions with Pro249, Pro248, and Tyr269); severe acute respiratory syndrome coronavirus [Suleimen 2022]
- 5-amino-2-methyl-N-[(1R)-1-(naphthalen-1-yl)ethyl]benzamide (i.e. GRL0617); severe acute respiratory syndrome coronavirus, Severe acute respiratory syndrome coronavirus 2 [Liu 2022]
- 5-amino-2-methyl-N-[(1R)-1-(naphthalen-1-yl)ethyl]benzamide (i.e. GRL0617, binding free energy -63.12 kcal/mol. Most contacts between SARS-CoV-2 PLpro and inhibitor GRL0617 are hydrophobic in nature. The 1-naphthyl group is partly solvent-exposed but forms hydrophobic interactions with the aromatic rings of Tyr264 and Tyr268 and with the side chains of Pro248); Severe acute respiratory syndrome coronavirus 2 [Rao 2022]
- 5-amino-2-methyl-N-[(1R)-1-(naphthalen-1-yl)ethyl]benzamide (i.e. GRL0617, binding free energy -67.06 kcal/mol. Most contacts between SARS-CoV PLpro and inhibitor GRL0617 are hydrophobic in nature. The 1-naphthyl group is partly solvent-exposed but forms hydrophobic interactions with the aromatic rings of Tyr265 and Tyr269 and with the side chains of Pro248 and Pro249); severe acute respiratory syndrome coronavirus [Rao 2022]
- 5-amino-2-methyl-N-[(1R)-1-(naphthalen-1-yl)ethyl]benzamide i.e. GRL0617, docking energy -10.4 kcal/mol, forms a salt bridge with Asp164 and a hydrogen bond with Gln269 via carboxyl oxygen; Severe acute respiratory syndrome coronavirus 2 [Sencanski 2022]
- 5-amino-2-methyl-N-[(1R)-1-(naphthalen-1-yl)ethyl]benzamide pepide conjugate EC-C (peptide-drug conjugate, in which 5-amino-2-methyl-N-[(1R)-1-(naphthalen-1-yl)ethyl]benzamide is linked to a sulfonium-tethered peptide derived from PLpro-specific substrate LRGG. The inhibitor can covalently label PLpro active site C111 and displays anti-ISGylation activities in cellular assays); severe acute respiratory syndrome coronavirus, Severe acute respiratory syndrome coronavirus 2 [Liu 2022]
- 5-amino-2-methyl-N-[(1R)-1-(naphthalen-1-yl)ethyl]benzamide pepide conjugate EC-M (peptide-drug conjugate, in which 5-amino-2-methyl-N-[(1R)-1-(naphthalen-1-yl)ethyl]benzamide is linked to a sulfonium-tethered peptide derived from PLpro-specific substrate LRGG. The inhibitor can covalently label PLpro active site C111 and displays anti-ISGylation activities in cellular assays); severe acute respiratory syndrome coronavirus, Severe acute respiratory syndrome coronavirus 2 [Liu 2022]
- 5-amino-2-methyl-N-[(1R)-1-naphthalen-1-ylethyl]benzamide; Severe acute respiratory syndrome coronavirus 2 [Osipiuk 2021]
- 5-amino-2-methyl-N-[(1R)-1-naphthalen-1-ylethyl]benzamide (i.e. GRL0617); Severe acute respiratory syndrome coronavirus 2 [Cho 2021]
- 5-amino-2-methyl-N-[(R)-1-(1-naphthyl)ethyl]benzamide; Severe acute respiratory syndrome coronavirus 2 [Freitas 2020]
- 5-amino-2-methyl-N-[2-(naphthalen-1-yl)propan-2-yl]benzamide; severe acute respiratory syndrome coronavirus [Ghosh 2009]
- 5-carbamylurea-2-methyl-N-[(1R)-1-naphthalen-1-ylethyl]benzamide; Severe acute respiratory syndrome coronavirus 2 [Osipiuk 2021]
- 5-cyano-2-methyl-N-[(1R)-1-(naphthalen-1-yl)ethyl]benzamide; severe acute respiratory syndrome coronavirus [Ghosh 2009]
- 5-iodo-2-methyl-N-[(1R)-1-(naphthalen-1-yl)ethyl]benzamide; severe acute respiratory syndrome coronavirus [Ghosh 2009]
- 5-N-tert-butoxycarbonylmethylamino-2-methyl-N'-[(R)-1-(1-naphthyl)ethyl]benzamide; severe acute respiratory syndrome coronavirus [Ghosh 2009]
- 5-pentanoylamino-2-methyl-N-[(1R)-1-naphthalen-1-ylethyl]benzamide; Severe acute respiratory syndrome coronavirus 2 [Osipiuk 2021]
- 6-demethoxy-4'-O-capillarsine (binding free energy of -18.86 kcal/mol. The anisole moiety is directed into the first pocket of PLP forming one H-bond with Gln270, in addition to two hydrophobic interactions with Tyr269 and Asp165. The 5,7-dihydroxy-4H-chromen-4-one part occupies the second pocket of PLP forming a H-bond with Pro249 besides two hydrophobic bonds with the amino acids Pro248 and Pro249); severe acute respiratory syndrome coronavirus [Suleimen 2022]
- 6-Mercaptopurine (does not show cellular PLpro inhibition); Severe acute respiratory syndrome coronavirus 2 [Ma 2022]
- 6-thioguanine (does not show cellular PLpro inhibition); Severe acute respiratory syndrome coronavirus 2 [Ma 2022]
- 7H-furo[3,2-g][1]benzopyran-7-one (deubiquitination activity, 0.2 mM, 40% inhibition); Severe acute respiratory syndrome-related coronavirus [Park 2016]
- 8-hydroxy-3-methyl-1-oxo-3,4-dihydro-1H-2-benzopyran-7-carboxylic acid; severe acute respiratory syndrome coronavirus [Ghosh 2010]
- 9-methoxy-7H-furo[3,2-g][1]benzopyran-7-one (deubiquitination activity, 0.2 mM, 30% inhibition); Severe acute respiratory syndrome-related coronavirus [Park 2016]
- acacetin (interacts with residue Tyr264, binding energy -38.7 kcal/mol); Severe acute respiratory syndrome coronavirus 2 [Li 2021]
- aloin A (active ingredient in the oral mouth rinse products, hydrogen bonds with Tyr268 of PLpro, which is critical for their proteolytic activity, and has interactions with Glu167, which is required for PLpro deubiquitination activity. Aloin A also exhibits deubiquitination inhibitory activity); Severe acute respiratory syndrome coronavirus 2 [Lewis 2022]
- aloin B (active ingredient in the oral mouth rinse products, hydrogen bonds with Tyr268 of PLpro, which is critical for their proteolytic activity, and has interactions with Glu167, which is required for PLpro deubiquitination activity. Aloin B also exhibits deubiquitination inhibitory activity); Severe acute respiratory syndrome coronavirus 2 [Lewis 2022]
- amentoflavone (interacts with residues Lys157, Leu162, Arg166, Glu167, Asn267, Thr301, binding energy -129.6 kcal/mol); Severe acute respiratory syndrome coronavirus 2 [Li 2021]
- amentoflavone binding affinity -8.8 kcal/mol, ligand induces conformational changes in the protein with decreased surface area and higher stability. Compound possess promising druglikeness properties; Severe acute respiratory syndrome coronavirus 2 [Swargiary 2022]
- apigenin (interacts with residues Ala246, Tyr264, binding energy -48.2 kcal/mol); Severe acute respiratory syndrome coronavirus 2 [Li 2021]
- benzyl [(2R)-4-[(5,8-dihydronaphthalene-1-carbonyl)amino]-3,4-dioxo-1-[(3S)-2-oxopyrrolidin-3-yl]butan-2-yl]carbamate compound can effectively occupy both the main protease Mpro protein cavity and the PLpro protein cavity and form high frequency contacts with key amino acid residues (Mpro: His41, Cys145, Glu166, PLpro: Cys111); Severe acute respiratory syndrome coronavirus 2 [Zhang 2022]
- benzyl [(2S)-3-(naphthalen-1-yl)-1-oxo-1-[2-[(3S)-2-oxopyrrolidin-3-yl]acetamido]propan-2-yl]carbamate compound can effectively occupy both the main protease Mpro protein cavity and the PLpro protein cavity and form high frequency contacts with key amino acid residues (Mpro: His41, Cys145, Glu166, PLpro: Cys111); Severe acute respiratory syndrome coronavirus 2 [Zhang 2022]
- benzyl [1-([(1S)-1-cyano-2-[(1S)-2-oxocyclopentyl]ethyl]amino)-3-(naphthalen-1-yl)-1-oxopropan-2-yl]carbamate compound can effectively occupy both the main protease Mpro protein cavity and the PLpro protein cavity and form high frequency contacts with key amino acid residues (Mpro: His41, Cys145, Glu166, PLpro: Cys111); Severe acute respiratory syndrome coronavirus 2 [Zhang 2022]
- canthin-6-one 9-O-beta-glucopyranoside (results of the MD simulation and binding free energy calculations indicated that canthin-6-one 9-O-beta-glucopyranoside can be used as a potential natural drug against COVID-19 protease); Severe acute respiratory syndrome coronavirus 2 [Verma 2021]
- chloroxine (directly interact with the enzyme); Severe acute respiratory syndrome coronavirus 2 [Xu 2021]
- cryptomerin (interacts with residues Lys157, Glu161, Arg166, binding energy -87.9 kcal/mol); Severe acute respiratory syndrome coronavirus 2 [Li 2021]
- cryptomerin B; Severe acute respiratory syndrome coronavirus 2 [Li 2021]
- cryptotanshinone (does not show cellular PLpro inhibition); Severe acute respiratory syndrome coronavirus 2 [Ma 2022]
- cryptotanshinone (exhibits strong antiviral activities in cell-based assays); Severe acute respiratory syndrome coronavirus 2 [Zhao 2021]
- deoxyneocryptotanshinone moderate effect on SARS-CoV-2 PLpro with binding affinity values of -6.1 kcal/mol; Severe acute respiratory syndrome coronavirus 2 [Phong 2022]
- digoxin docking energy -8.8 kcal/mol; Severe acute respiratory syndrome coronavirus 2 [Sencanski 2022]
- dihydrotanshinone binding affinity -7.3 kcal/mol, interacts with amino acid residues Ser180 and Cis181; Severe acute respiratory syndrome coronavirus 2 [Phong 2022]
- dihydrotanshinone I (does not show cellular PLpro inhibition); Severe acute respiratory syndrome coronavirus 2 [Ma 2022]
- discovery of potential drugs by computational methods. Screening results show that a series of anti-virus drugs (ribavirin, valganciclovir and thymidine), anti-bacterial drugs (chloramphenicol, cefamandole and tigecycline), muscle relaxant drug (chlorphenesin carbamate), anti-tussive drug (levodropropizine) may have high binding affinity to PLpro. The natural products, such as platycodin D from Platycodon grandiflorus, baicalin from Scutellaria baicalensis, sugetriol-3,9-diacetate from Cyperus rotundus, phaitanthrin D and 2,2-di (3-indolyl)-3-indolone from Isatis indigotica, catechin compounds ((e)-epigallocatechin gallate and 2-(3,4-dihydroxyphenyl)-2-[[2-(3,4-dihydroxyphenyl)-3,4-dihydro-5,7-dihydroxy-2H-1-benzopyran-3-yl]oxy]-3,4-dihydro-2H-1-benzopyran-3,4,5,7-tetrol) exhibit high binding affinity to PLpro protein, suggesting the potential utility of these compounds in the treatment of SARS-CoV-2. Anti-viral drug ribavirin is predicted to bind to PLpro with low binding energy. From generated docking model, ribavirin is bound in the active site of the enzyme as reported SARS-PLpro inhibitors. Hydrogen bonds are predicted between Gly164, Gln270, Tyr274, Asp303 and the compound. The strong hydrogen bonding and hydrophobic interaction between ribavirin with the enzyme imply it may be a potent PLpro inhibitor; Severe acute respiratory syndrome coronavirus 2 [Wu 2020]
- Disulfiram (allosteric inhibition. Synergistic inhibition of the enzyme by disulfiram and 6-thioguanine or mycophenolic acid implies the potential for combination treatments using these three clinically available drugs); Middle East respiratory syndrome-related coronavirus [Lin 2018]
- Disulfiram (slow-binding inhibition and the irrecoverability of enzyme activity after removing unbound disulfiram indicates covalent inactivation. Disulfiram may act at the active site of the enzyme, forming a covalent adduct with residue Cys112. Competitive (or mixed) inhibitor); Severe acute respiratory syndrome-related coronavirus [Lin 2018]
- DMSO (activity gradually decreased above 1.0% DMSO); Severe acute respiratory syndrome coronavirus 2 [Arya 2022]
- epicriptine antiparkinsonian agent, docking energy -10.3 kcal/mol, forms a salt bridge with Asp164 and forms cation-pi interaction with Tyr 268; Severe acute respiratory syndrome coronavirus 2 [Sencanski 2022]
- ergometrine docking energy -8.0 kcal/mol; Severe acute respiratory syndrome coronavirus 2 [Sencanski 2022]
- ethyl 5-[3-[(1R)-1-[5-[(azetidin-3-yl)amino]-2-methylbenzamido]ethyl]phenyl]thiophene-2-carboxylate (compound can bind stably to the active site of PLpro, docking score -11.54 kcal/mol); Severe acute respiratory syndrome coronavirus 2 [Tian 2022]
- flaviolin (binding energy -6.55 kcal/mol, binding free energy -32.66 kcal/mol, effective binding with Tyr269 for SARS-CoV PLpro has multiple types of interactions with amino acids and shows binding energy close to or at par with GRL0617); severe acute respiratory syndrome coronavirus [Rao 2022]
- flaviolin (binding free energy -30.45 kcal/mol, effective binding with Tyr 268 for SARS-CoV-2 PLprohas multiple types of interactions with amino acids and shows binding energy close to or at par with GRL0617); Severe acute respiratory syndrome coronavirus 2 [Rao 2022]
- fonsecin (binding energy -7.25 kcal/mol, binding free energy -54.22 kcal/mol, effective binding with Tyr269 for SARS-CoV PLpro has multiple types of interactions with amino acids and shows binding energy close to or at par with GRL0617); severe acute respiratory syndrome coronavirus [Rao 2022]
- fonsecin (binding free energy -50.82 kcal/mol, effective binding with Tyr 268 for SARS-CoV-2 PLprohas multiple types of interactions with amino acids and shows binding energy close to or at par with GRL0617); Severe acute respiratory syndrome coronavirus 2 [Rao 2022]
- gallocatechin gallate binding affinity -8.8 kcal/mol, ligand induces conformational changes in the protein with decreased surface area and higher stability. Compound possess promising druglikeness properties; Severe acute respiratory syndrome coronavirus 2 [Swargiary 2022]
- ginkgetin (interacts with residues Lys157, Leu162, Asp164, Arg166, Gly266, binding energy -117.2 kcal/mol); Severe acute respiratory syndrome coronavirus 2 [Li 2021]
- GRL0617 (exhibits strong antiviral activities in cell-based assays); Severe acute respiratory syndrome coronavirus 2 [Zhao 2021]
- GRL0617 (inhibits SARS-CoV viral replication in Vero E6 cells with an EC50 of 15 micoM and has no associated cytotoxicity); severe acute respiratory syndrome coronavirus [Ratia 2008]
- GRL0617 (structure-based screening based on the inhibitor GRL0617 to discover new inhibitors for papain-like proteinase of SARS-CoV-2. Rediscovery of analgesic, anti-inflammatory, antibacterial, or antiviral drugs as promising pharmaceutical candidates against SARS-CoV-2); Severe acute respiratory syndrome coronavirus 2 [Jamalan 2021]
- hinokiflavone (interacts with residues Lys157, Glu161, Asp164, Arg166, Gly266, binding energy -119.1 kcal/mol); Severe acute respiratory syndrome coronavirus 2 [Li 2021]
- hydroxychloroquine (using a combination of enhanced sampling molecular dynamics techniques and non-equilibrium alchemical transformations with full atomistic details, hydroxychloroquine is shown to act as a mild inhibitor); Severe acute respiratory syndrome coronavirus 2 [Procacci 2020]
- isoginkgetin (interacts with residues Lys157, Leu162, Asp164, Arg166, binding energy -123.5 kcal/mol); Severe acute respiratory syndrome coronavirus 2 [Li 2021]
- kazinol-A good binding affinity; Severe acute respiratory syndrome coronavirus 2 [Swargiary 2022]
- metergoline docking energy -9.4 kcal/mol, forms a salt bridge with Asp164 and a hydrogen bond with Gln269 via carboxyl oxygen; Severe acute respiratory syndrome coronavirus 2 [Sencanski 2022]
- morelloflavone (interacts with residue Arg166, binding energy -81.6 kcal/mol); Severe acute respiratory syndrome coronavirus 2 [Li 2021]
- N-(4-methoxybenzyl)-1-(1-naphthylmethyl)-4-piperidinecarboxamide; Severe acute respiratory syndrome coronavirus 2 [Freitas 2020]
- N-([3-[(N,N-dimethylglycyl)amino]-5-fluorophenyl]methyl)-1-[(1R)-1-(naphthalen-1-yl)ethyl]piperidine-4-carboxamide; Severe acute respiratory syndrome coronavirus 2 [Shan 2021]
- N-[(1R)-1-(1-benzothiophen-3-yl)ethyl]-2-methyl-5-[(oxetan-3-yl)amino]benzamide (compound can bind stably to the active site of PLpro, docking score -11.43 kcal/mol); Severe acute respiratory syndrome coronavirus 2 [Tian 2022]
- N-[(1R)-1-(9H-carbazol-3-yl)ethyl]-2-methyl-5-[(piperidin-4-yl)amino]benzamide (compound can bind stably to the active site of PLpro, docking score -11.4 kcal/mol); Severe acute respiratory syndrome coronavirus 2 [Tian 2022]
- N-[(1R)-1-naphth-1-ylethyl]-2-(trifluormethyl)benzamide; Severe acute respiratory syndrome coronavirus 2 [Welker 2021]
- N-[(1R)-1-naphth-1-ylethyl]benzamide; Severe acute respiratory syndrome coronavirus 2 [Welker 2021]
- N-[(2-methoxypyridin-4-yl)methyl]-1-[1-(naphthalen-1-yl)ethyl]piperidine-4-carboxamide (i.e. rac5c, MD simulation confirms that rac5c can be bound stably inside the substrate-binding site of PLpro); Severe acute respiratory syndrome coronavirus 2 [Huynh 2021]
- N-[3-(diethylamino)propyl]-7-oxo-7H-dibenzo[de,g]quinoline-4-carboxamide (i.e. PR-619; i.e.S130); Severe acute respiratory syndrome coronavirus 2 [Cho 2021]
- N-[3-fluoro-5-[(1E)-3-[1-[(1R)-1-(naphthalen-1-yl)ethyl]piperidin-4-y]]-3-oxoprop-1-en-1-yl]phenyl}-4-methylpiperazine-1-carboxamide; Severe acute respiratory syndrome coronavirus 2 [Shan 2021]
- nigerloxin (binding energy -6.62 kcal/mol, binding free energy -37.34 kcal/mol, effective binding with Tyr269 for SARS-CoVPL pro has multiple types of interactions with amino acids and shows binding energy close to or at par with GRL0617); severe acute respiratory syndrome coronavirus [Rao 2022]
- nigerloxin (binding free energy -35.56 kcal/mol, effective binding with Tyr 268 for SARS-CoV-2 PLprohas multiple types of interactions with amino acids and shows binding energy close to or at par with GRL0617); Severe acute respiratory syndrome coronavirus 2 [Rao 2022]
- ochratoxin beta (binding energy -6.03 kcal/mol, binding free energy -34.54 kcal/mol, effective binding with Tyr269 for SARS-CoV PLpro has multiple types of interactions with amino acids and shows binding energy close to or at par with GRL0617); severe acute respiratory syndrome coronavirus [Rao 2022]
- ochratoxin beta (binding free energy -30.63 kcal/mol, effective binding with Tyr 268 for SARS-CoV-2 PLprohas multiple types of interactions with amino acids and shows binding energy close to or at par with GRL0617); Severe acute respiratory syndrome coronavirus 2 [Rao 2022]
- podocarpusflavone (interacts with residues Lys157, Leu162, Glu167, Thr301, binding energy -66.2 kcal/mol); Severe acute respiratory syndrome coronavirus 2 [Li 2021]
- podocarpusflavone A; Severe acute respiratory syndrome coronavirus 2 [Li 2021]
- psoralidin (interacts with residue Tyr264, binding energy -55.8 kcal/mol); Severe acute respiratory syndrome coronavirus 2 [Li 2021]
- pyranonigrin-B (binding energy -6.76 kcal/mol, binding free energy -24.64 kcal/mol, effective binding with Tyr269 for SARS-CoVPL pro has multiple types of interactions with amino acids and shows binding energy close to or at par with GRL0617); severe acute respiratory syndrome coronavirus [Rao 2022]
- pyranonigrin-B (binding free energy -26.43 kcal/mol, effective binding with Tyr 268 for SARS-CoV-2 PLprohas multiple types of interactions with amino acids and shows binding energy close to or at par with GRL0617); Severe acute respiratory syndrome coronavirus 2 [Rao 2022]
- quercetin 3-O-arabinoside 7-O-rhamnoside (binding affinity -8.2 kcal/mol); Severe acute respiratory syndrome coronavirus 2 [Bhattacharya 2022]
- remdesivir (binding affinity -5.8 kcal/mol, aditionally binds to viral protease 3CLpro); Severe acute respiratory syndrome coronavirus 2 [Bhattacharya 2022]
- sciadopitysin (interacts with residues Lys157Lys157, Leu162, binding energy -113.4 kcal/mol); Severe acute respiratory syndrome coronavirus 2 [Li 2021]
- tanshinone (exhibits strong antiviral activities in cell-based assays); Severe acute respiratory syndrome coronavirus 2 [Zhao 2021]
- tanshinone A binding affinity -7.2 kcal/mol, interacts with amino acid residues Ser180 and Cis181; Severe acute respiratory syndrome coronavirus 2 [Phong 2022]
- tanshinone B moderate effect on SARS-CoV-2 PLpro with binding affinity values of -6.1 kcal/mol; Severe acute respiratory syndrome coronavirus 2 [Phong 2022]
- tanshinone C binding affinity -7.1 kcal/mol, interacts with amino acid residues Ser180 and Cis181; Severe acute respiratory syndrome coronavirus 2 [Phong 2022]
- tanshinone I (does not show cellular PLpro inhibition); Severe acute respiratory syndrome coronavirus 2 [Ma 2022]
- tanshinone IIA (does not show cellular PLpro inhibition); Severe acute respiratory syndrome coronavirus 2 [Ma 2022]
- tanshinone IIA sulfonate sodium (directly interact with the enzyme); Severe acute respiratory syndrome coronavirus 2 [Xu 2021]
- tensidol A (binding energy -6.34 kcal/mol, binding free energy -29.32 kcal/mol, effective binding with Tyr269 for SARS-CoV PLpro has multiple types of interactions with amino acids and shows binding energy close to or at par with GRL0617); severe acute respiratory syndrome coronavirus [Rao 2022]
- tensidol A (binding free energy -28.21 kcal/mol, effective binding with Tyr 268 for SARS-CoV-2 PLprohas multiple types of interactions with amino acids and shows binding energy close to or at par with GRL0617); Severe acute respiratory syndrome coronavirus 2 [Rao 2022]
- tenuflorin C (binding energy of -18.37 kcal/mol. The 2-methoxyphenol part is directed into the first pocket of PLP with two H-bonds with the amino acids Gln270 and Leu163 and is engaged hydrophobically in two interactions with the amino acids Tyr269 and Asp165. The 5,7-dihydroxy-4H-chromen-4-one part occupies the second pocket of PLP forming two H-bonds with Tyr274 and Ala247); severe acute respiratory syndrome coronavirus [Suleimen 2022]
- the inhibitory prospects of 23 cyanobacterial metabolites that have been considered as promising drug targets is explored. The analysis reveales that the metabolites cylindrospermopsin, deoxycylindrospermopsin, carrageenan, cryptophycin 52, eucapsitrione, tjipanazole, tolyporphin and apratoxin A exhibit promising inhibitory potential against SARS-CoV-2 Mpro based on the binding energy scores of the interactions. The compounds cryptophycin 1, cryptophycin 52 and deoxycylindrospermopsin display significant inhibitory prospects against the enzyme PLpro of SARS-CoV-2, as evident from the binding energies. Subsequent analysis of physicochemical features, potential toxicity, molecular dynamics simulations and molecular mechanics-Poisson-Boltzmann surface area (MMPBSA) energy scoring function establish deoxycylindrospermopsin as the most promising common inhibitory candidate against the enzyme; Severe acute respiratory syndrome coronavirus 2 [Naidoo 2020]
- theaflavin-3,3-digallate good binding affinity; Severe acute respiratory syndrome coronavirus 2 [Swargiary 2022]
- YM155; Severe acute respiratory syndrome coronavirus 2 [Ma 2022]
- YM155 (exhibits strong antiviral activities in cell-based assays. YM155 simultaneously targets three hotspots on PLpro, including the substrate-binding pocket, the interferon stimulating gene product 15 (ISG15) binding site and zinc finger motif); Severe acute respiratory syndrome coronavirus 2 [Zhao 2021]
- Zn2+; Severe acute respiratory syndrome coronavirus 2 [Reynolds 2021]

Enzyme: EC 3.4.22.B80: MERS coronavirus papain-like protease.

References:
[Freitas 2020] Freitas, B.T.; Durie, I.A.; Murray, J.; Longo, J.E.; Miller, H.C.; Crich, D.; Hogan, R.J.; Tripp, R.A.; Pegan, S.D. Characterization and noncovalent inhibition of the deubiquitinase and deISGylase activity of SARS-CoV-2 papain-like protease (2020), ACS Infect. Dis., 6, 2099-2109 .
[Wu 2020] Wu, C.; Liu, Y.; Yang, Y.; Zhang, P.; Zhong, W.; Wang, Y.; Wang, Q.; Xu, Y.; Li, M.; Li, X.; Zheng, M.; Chen, L.; Li, H. Analysis of therapeutic targets for SARS-CoV-2 and discovery of potential drugs by computational methods (2020), Acta Pharm. Sin. B, 10, 766-788 .
[Lin 2018] Lin, M.H.; Moses, D.C.; Hsieh, C.H.; Cheng, S.C.; Chen, Y.H.; Sun, C.Y.; Chou, C.Y. Disulfiram can inhibit MERS and SARS coronavirus papain-like proteases via different modes (2018), Antiviral Res., 150, 155-163 .
[Procacci 2020] Procacci, P.; Macchiagodena, M.; Pagliai, M.; Guarnieri, G.; Iannone, F. Interaction of hydroxychloroquine with SARS-CoV2 functional proteins using all-atoms non-equilibrium alchemical simulations (2020), Chem. Commun. (Camb.), 56, 8854-8856 .
[Naidoo 2020] Naidoo, D.; Roy, A.; Kar, P.; Mutanda, T.; Anandraj, A. Cyanobacterial metabolites as promising drug leads against the Mpro and PLpro of SARS-CoV-2 an in silico analysis (2020), J. Biomol. Struct. Dyn., 2020, 1-13 .
[Park 2016] Park, J.; Ko, J.; Kim, D.; Kim, Y.; Kwon, H.; Jeong, H.; Kim, C.; Park, K.; Lee, W.; Ryu, Y. Chalcones isolated from Angelica keiskei inhibit cysteine proteases of SARS-CoV (2016), J. Enzyme Inhib. Med. Chem., 31, 23-30 .
[Reynolds 2021] Reynolds, N.D.; Aceves, N.M.; Liu, J.L.; Compton, J.R.; Leary, D.H.; Freitas, B.T.; Pegan, S.D.; Doctor, K.Z.; Wu, F.Y.; Hu, X.; Legler, P.M. The SARS-CoV-2 SSHHPS recognized by the papain-like protease (2021), ACS Infect. Dis., 7, 1483-1502 .
[Shan 2021] Shan, H.; Liu, J.; Shen, J.; Dai, J.; Xu, G.; Lu, K.; Han, C.; Wang, Y.; Xu, X.; Tong, Y.; Xiang, H.; Ai, Z.; Zhuang, G.; Hu, J.; Zhang, Z.; Li, Y.; Pan, L.; Tan, L. Development of potent and selective inhibitors targeting the papain-like protease of SARS-CoV-2 (2021), Cell Chem. Biol., 28, 855-865.e9 .
[Welker 2021] Welker, A.; Kersten, C.; Müller, C.; Madhugiri, R.; Zimmer, C.; Müller, P.; Zimmermann, R.; Hammerschmidt, S.; Maus, H.; Ziebuhr, J.; Sotriffer, C.; Schirmeister, T. Structure-activity relationships of benzamides and isoindolines designed as SARS-CoV protease inhibitors effective against SARS-CoV-2 (2021), ChemMedChem, 16, 340-354 .
[Cho 2021] Cho, C.C.; Li, S.G.; Lalonde, T.J.; Yang, K.S.; Yu, G.; Qiao, Y.; Xu, S.; Ray Liu, W. Drug repurposing for the SARS-CoV-2 papain-like protease (2021), ChemMedChem, 17, e202100455 .
[Verma 2021] Verma, D.; Mitra, D.; Paul, M.; Chaudhary, P.; Kamboj, A.; Thatoi, H.; Janmeda, P.; Jain, D.; Panneerselvam, P.; Shrivastav, R.; Pant, K.; Das Mohapatra, P.K. Potential inhibitors of SARS-CoV-2 (COVID 19) proteases PLpro and Mpro/3CLpro molecular docking and simulation studies of three pertinent medicinal plant natural components (2021), Curr. Res. Pharmacol. Drug Discov., 2, 100038 .
[Huynh 2021] Huynh, T.; Cornell, W.; Luan, B. In silico exploration of inhibitors for SARS-CoV-2s papain-like protease (2021), Front. Chem., 8, 624163 .
[Xu 2021] Xu, Y.; Chen, K.; Pan, J.; Lei, Y.; Zhang, D.; Fang, L.; Tang, J.; Chen, X.; Ma, Y.; Zheng, Y.; Zhang, B.; Zhou, Y.; Zhan, J.; Xu, W. Repurposing clinically approved drugs for COVID-19 treatment targeting SARS-CoV-2 papain-like protease (2021), Int. J. Biol. Macromol., 188, 137-146 .
[Jamalan 2021] Jamalan, M.; Barzegari, E.; Gholami-Borujeni, F. Structure-based screening to discover new inhibitors for papain-like proteinase of SARS-CoV-2 an in silico study (2021), J. Proteome Res., 20, 1015-1026 .
[Arya 2022] Arya, R.; Prashar, V.; Kumar, M. Evaluating stability and activity of SARS-CoV-2 PLpro for high-throughput screening of inhibitors (2022), Mol. Biotechnol., 64, 1-8 .
[Osipiuk 2021] Osipiuk, J.; Azizi, S.A.; Dvorkin, S.; Endres, M.; Jedrzejczak, R.; Jones, K.A.; Kang, S.; Kathayat, R.S.; Kim, Y.; Lisnyak, V.G.; Maki, S.L.; Nicolaescu, V.; Taylor, C.A.; Tesar, C.; Zhang, Y.A.; Zhou, Z.; Randall, G.; Michalska, K.; Snyder, S.A.; Dickinson, B.C.; Joachimiak, A. Structure of papain-like protease from SARS-CoV-2 and its complexes with non-covalent inhibitors (2021), Nat. Commun., 12, 743 .
[Li 2021] Li, L.; Ma, L.; Hu, Y.; Li, X.; Yu, M.; Shang, H.; Zou, Z. Natural biflavones are potent inhibitors against SARS-CoV-2 papain-like protease (2021), Phytochemistry, 193, 112984 .
[Zhao 2021] Zhao, Y.; Du, X.; Duan, Y.; Pan, X.; Sun, Y.; You, T.; Han, L.; Jin, Z.; Shang, W.; Yu, J.; Guo, H.; Liu, Q.; Wu, Y.; Peng, C.; Wang, J.; Zhu, C.; Yang, X.; Yang, K.; Lei, Y.; Guddat, L.W.; Xu, W.; Xiao, G.; Sun, L.; Zhang, L.; Rao, Z.; Yang, H. High-throughput screening identifies established drugs as SARS-CoV-2 PLpro inhibitors (2021), Protein Cell, 12, 877-888 .
[Ma 2022] Ma, C.; Wang, J. Validation and invalidation of SARS-CoV-2 papain-like protease inhibitors (2022), ACS Pharmacol. Transl. Sci., 5, 102-109 .
[Sencanski 2022] Sencanski, M.; Perovic, V.; Milicevic, J.; Todorovic, T.; Prodanovic, R.; Veljkovic, V.; Paessler, S.; Glisic, S. Identification of SARS-CoV-2 papain-like protease (PLpro) inhibitors using combined computational approach (2022), ChemistryOpen, 11, e202100248 .
[Tian 2022] Tian, X.; Zhao, Q.; Chen, X.; Peng, Z.; Tan, X.; Wang, Q.; Chen, L.; Yang, Y. Discovery of novel and highly potent inhibitors of SARS CoV-2 papain-like protease through structure-based pharmacophore modeling, virtual screening, molecular docking, molecular dynamics simulations, and biological evaluation (2022), Front. Pharmacol., 13, 817715 .
[Zhang 2022] Zhang, L.C.; Zhao, H.L.; Liu, J.; He, L.; Yu, R.L.; Kang, C.M. Design of SARS-CoV-2 Mpro, PLpro dual-target inhibitors based on deep reinforcement learning and virtual screening (2022), Future Med. Chem., 14, 393-405 .
[Swargiary 2022] Swargiary, A.; Mahmud, S.; Saleh, M. Screening of phytochemicals as potent inhibitor of 3-chymotrypsin and papain-like proteases of SARS-CoV2 an in silico approach to combat COVID-19 (2022), J. Biomol. Struct. Dyn., 40, 2067-2081 .
[Bhattacharya 2022] Bhattacharya, K.; Bordoloi, R.; Chanu, N.R.; Kalita, R.; Sahariah, B.J.; Bhattacharjee, A. In silico discovery of 3 novel quercetin derivatives against papain-like protease, spike protein, and 3C-like protease of SARS-CoV-2 (2022), J. Gen. Eng. Biotechnol., 20, 43 .
[Ghosh 2009] Ghosh, Ak.; Takayama, J.; Aubin, Y.; Ratia, K.; Chaudhuri, R.; Baez, Y.; Sleeman, K.; Coughlin, M.; Nichols, D.B.; Mulhearn, D.C.; Prabhakar, B.S.; Baker, S.C.; Johnson, M.E.; Mesecar, A.D. Structure-based design, synthesis, and biological evaluation of a series of novel and reversible inhibitors for the severe acute respiratory syndrome-coronavirus papain-like protease (2009), J. Med. Chem., 52, 5228-5240 .
[Ghosh 2010] Ghosh, A.K.; Takayama, J.; Rao, K.V.; Ratia, K.; Chaudhuri, R.; Mulhearn, D.C.; Lee, H.; Nichols, D.B.; Baliji, S.; Baker, S.C.; Johnson, M.E.; Mesecar, A.D. Severe acute respiratory syndrome coronavirus papain-like novel protease inhibitors design, synthesis, protein-ligand X-ray structure and biological evaluation (2010), J. Med. Chem., 53, 4968-4979 .
[Liu 2022] Liu, N.; Zhang, Y.; Lei, Y.; Wang, R.; Zhan, M.; Liu, J.; An, Y.; Zhou, Y.; Zhan, J.; Yin, F.; Li, Z. Design and evaluation of a novel peptide-drug conjugate covalently targeting SARS-CoV-2 papain-like protease (2022), J. Med. Chem., 65, 876-884 .
[Rao 2022] Rao, P.; Patel, R.; Shukla, A.; Parmar, P.; Rawal, R.; Saraf, M.; Goswami, D. Identifying structural-functional analogue of GRL0617, the only well-established inhibitor for papain-like protease (PLpro) of SARS-CoV2 from the pool of fungal metabolites using docking and molecular dynamics simulation (2022), Mol. Divers., 26, 309-329 .
[Suleimen 2022] Suleimen, Y.M.; Jose, R.A.; Suleimen, R.N.; Arenz, C.; Ishmuratova, M.; Toppet, S.; Dehaen, W.; Alsfouk, A.A.; Elkaeed, E.B.; Eissa, I.H.; Metwaly, A.M. Isolation and in silico anti-SARS-CoV-2 papain-like protease potentialities of two rare 2-phenoxychromone derivatives from Artemisia spp (2022), Molecules, 27, 1216 .
[Phong 2022] Phong, N.V.; Trang, N.M.; Quyen, C.T.; Anh, H.L.T.; Vinh, L.B. SARS-CoV-2 main protease and papain-like protease inhibition by abietane-type diterpenes isolated from the branches of Glyptostrobus pensilis using molecular docking studies (2022), Nat. Prod. Res., 2022, 1-8 .
[Ratia 2008] Ratia, K.; Pegan, S.; Takayama, J.; Sleeman, K.; Coughlin, M.; Baliji, S.; Chaudhuri, R.; Fu, W.; Prabhakar, B.S.; Johnson, M.E.; Baker, S.C.; Ghosh, A.K.; Mesecar, A.D. A noncovalent class of papain-like protease/deubiquitinase inhibitors blocks SARS virus replication (2008), Proc. Natl. Acad. Sci. USA, 105, 16119-16124.
[Lewis 2022] Lewis, D.S.M.; Ho, J.; Wills, S.; Kawall, A.; Sharma, A.; Chavada, K.; Ebert, M.C.C.J.C.; Evoli, S.; Singh, A.; Rayalam, S.; Mody, V.; Taval, S. Aloin isoforms (A and B) selectively inhibits proteolytic and deubiquitinating activity of papain like protease (PLpro) of SARS-CoV-2 in vitro (2022), Sci. Rep., 12, 2145 .